Ribonucleoside diphosphate (cpd12378) in ModelSEED biochemistry

formula C5H9O10P2R, charge -2, mass 292.0; SMILES *[C@@H]1O[C@H](COP(=O)([O-])OP(=O)([O-])O)[C@@H](O)[C@H]1O

KEGG C03723

Formed in:
- H2O + 2'-Deoxyribonucleoside diphosphate + trdox <=> trdrd + Ribonucleoside diphosphate (rxn06641, EC 1.17.4.1)
- H2O + 2'-Deoxyribonucleoside diphosphate + Tryparedoxin disulfide <=> 2 H+ + Ribonucleoside diphosphate + Tryparedoxin (rxn12053, EC 1.17.4.1)
- H2O + TSST + 2'-Deoxyribonucleoside diphosphate <=> TSH + Ribonucleoside diphosphate (rxn12054, EC 1.17.4.1)